Model for the integration of environmental calcium signaling and PAPS production in the regulation of brp expression
Environmental Calcium Initiates a Feed-Forward Signaling Circuit That Regulates Biofilm Formation and Rugosity in Vibrio vulnificus. Daniel M. Chodur, et al. mBio. 2018 Jul-Aug;9(4):e01377-18. PMC6113621, F8

Model for the integration of environmental calcium signaling and PAPS production in the regulation of brp expression. BrpT and c-di-GMP bias the sulfate assimilation pathway toward the accumulation of PAPS in a feed-forward regulatory network (framed in green). Points of activation and repression are indicated by solid blue arrowheads and flat lines, respectively. Environmental calcium stimulates sulfate uptake. The sulfate is converted to adenosine 5′-phosphosulfate (APS) by the action of CysD and CysN and converted to 3′-phosphoadenosine 5′-phosphosulfate (PAPS) by CysC. The accumulation of PAPS triggers an increase in the intracellular c-di-GMP level, which increases brpT expression via the regulator BrpR and also represses expression of the cysJIH operon that drains the PAPS pool by processing it to PAP and sulfite and, eventually, to cysteine. BrpT activates expression of the brp exopolysaccharide, cab matrix genes, and cysDNTC operons (blue, purple, and green block arrows, respectively), which generates more PAPS, c-di-GMP, and BrpT, thus establishing a feed-forward signaling network that biases the sulfur metabolism pathway toward accumulating PAPS to increase brp expression and biofilm formation. PAPS also has a separate and distinct impact on rugose colony development. The operon structure of cysDNTC and cysJIH (red block arrow) allows for their simultaneous regulation by c-di-GMP and, for the regulation of cysDNTC, by BrpT. Environmental calcium may also influence cellular c-di-GMP levels independent of sulfate assimilation (dashed blue line). Other environmental cues (e.g., temperature) can directly affect intracellular c-di-GMP concentrations that may then feed into the PAPS–c-di-GMP loop.
